Text mining of the figure suggests these Homo sapiens genes: NOX1, NOX4, SIRT3, GLP1R, CAT

Caption: Targeting to attenuate the ROS is illustrated and summarized. Glycomimetics (C1–C4) suppressed NOX1 and NOX4 expression and enhanced the Nrf2 pathway to reduce ROS production. Phloretin activated the LKB1/AMPK/Nrf2 pathway to reduce ROS production. In addition, phloretin increases the activity of MnSOD through AMPK/Sirt-3 to decrease ROS accumulation. Protocatechuic acid (PCA) and vanillic acid could activate the LKB1/AMPK/Nrf2 pathway to reduce ROS generation. Liraglutide promoted GLP-1R/PKA and GTPCH1/eNOS signaling pathways to inhibit ROS production. Loliolus beka gray meat (LBM) extract, Danzhi jiangtang capsule (DJC), meteorin-like protein (Metrnl), and physcion could reduce the ROS production directly. Geraniol (GOH) downregulated NOX2-dependent ROS generation. Delta-valerobetaine (δVB) could diminish mitochondrial ROS (mtROS). Canagliflozin (CAN) attenuated excess ROS production in endothelial cells. Notoginsenoside-R1 (NG-R1) activated the Nrf2 pathway to reduce ROS production
Paper: Targeting Insulin Resistance, Reactive Oxygen Species, Inflammation, Programmed Cell Death, ER Stress, and Mitochondrial Dysfunction for the Therapeutic Prevention of Free Fatty Acid-Induced Vascular Endothelial Lipotoxicity. Chong-Sun Khoi, et al. Antioxidants (Basel). 2024 Dec;13(12). PMC11673094, F4
Pathway figure: Targeting to attenuate the ROS is illustrated and summarized
